# DMAP1 (DNA methyltransferase 1 associated protein 1)

Organism: Homo sapiens
Source: OmniPath curated transcription factor targets

Targets, with the resources that list them (4):
- ATM (ATM serine/threonine kinase): CollecTRI, TRRUST; PMID 23318425
- BAX (BCL2 associated X, apoptosis regulator): CollecTRI, TRRUST; PMID 24559687
- CDKN1A (cyclin dependent kinase inhibitor 1A): CollecTRI, ExTRI, NTNU.Curated, TRRUST; PMID 24559687
- DNMT1 (DNA methyltransferase 1): CollecTRI, TRRUST; PMID 20864525
